Cyp3a11, cytochrome P450, family 3, subfamily a, polypeptide 11 (Mus musculus)

Lipid-related gene in the LIPID MAPS Proteome Database (LMP002584). Gene ID 13112. UniProt Q3UEN8.

Synonyms: AI256190; Cyp3a; IIIAm1; Pcn
Map Location: 5 G2 5 85.17 cM
Similarity: Belongs to the cytochrome P450 family.
GO function: heme binding (IEA); iron ion binding (IEA); monooxygenase activity (IDA); oxidoreductase activity, acting on paired donors, with incorporation or reduction of molecular oxygen, reduced flavin or flavoprotein as one donor, and incorporation of one atom of oxygen (IEA)
Domains: Cytochrome P450; Cytochrome P450, conserved site; Cytochrome P450, E-class, CYP3A; Cytochrome P450, E-class, group II